MNXR116845: RXN-11307.c

Reaction: Und-PP-[beta-D-GlcNAc-(1->4)]-MurNAc-L-Ala-gamma-D-iGln-(N6-L-Ala)-L-Lys-D-Ala-D-Ala + an L-alanyl-[tRNAPro] = Und-PP-beta-D-GlcNAc-(1->4)-MurNAc-L-Ala-gamma-D-iGln-(N6-L-Ala-L-Ala)-L-Lys-D-Ala-D-Ala + a tRNAAla
Not balanced or not checked.
EC numbers: 2.3.2; 2.3.2.-

The same reaction in each source database:
- MetaCyc RXN-11307: Und-PP-[beta-D-GlcNAc-(1->4)]-MurNAc-L-Ala-gamma-D-iGln-(N6-L-Ala)-L-Lys-D-Ala-D-Ala + an L-alanyl-[tRNAAla] => Und-PP-beta-D-GlcNAc-(1->4)-MurNAc-L-Ala-gamma-D-iGln-(N6-L-Ala-L-Ala)-L-Lys-D-Ala-D-Ala + a tRNAAla + H+
- ModelSEED rxn21623 (RXN-11307.c): N-acetylmuramoyl-L-alanyl-D-isoglutaminyl-N6-(L-alanyl)-L-lysyl-D-alanyl-D-alanine-diphosphoundecaprenyl-N-acetylglucosamine + Charged-ALA-tRNAs = H+ + ALA-tRNAs + UDP-N-acetylmuramoyl-L-alanyl-D-isglutaminyl-N6-(L-alanyl-L-alanyl)-L-lysyl-D-alanyl-D-alanine
